MNXR168573: reaction in the MetaNetX namespace

Reaction: UDP + a globoside NOR2 (d18:1(4E)) = UDP-alpha-D-galactose + a globoside NORint (d18:1(4E))
Not balanced or not checked.
Compounds:
- UDP (MNXM1102128; chebi:58223), C9H11N2O12P2, charge -3, SMILES O=C1C=CN([C@@H]2O[C@H](COP(=O)([O-])OP(=O)([O-])[O-])[C@@H](O)[C@H]2O)C(=O)N1
- a globoside NOR2 (d18:1(4E)) (MNXM742374; chebi:140620), C65H112N3O38*, charge 0, SMILES [*]C(=O)N[C@@H](CO[C@@H]1O[C@H](CO)[C@@H](O[C@@H]2O[C@H](CO)[C@H](O[C@H]3O[C@H](CO)[C@H](O)[C@H](O[C@@H]4O[C@H](CO)[C@H](O[C@H]5O[C@H](CO)[C@H](O)[C@H](O[C@@H]6O[C@H](CO)[C@H](O)[C@H](O[C@H]7O[C@H](CO)[C@H](O)[C@H](O)[C@H]7O)[C@H]6NC(C)=O)[C@H]5O)[C@H](O)[C@H]4NC(C)=O)[C@H]3O)[C@H](O)[C@H]2O)[C@H](O)[C@H]1O)[C@H](O)/C=C/CCCCCCCCCCCCC
- UDP-alpha-D-galactose (MNXM1104754; chebi:66914), C15H22N2O17P2, charge -2, SMILES O=C1C=CN([C@@H]2O[C@H](COP(=O)([O-])OP(=O)([O-])O[C@H]3O[C@H](CO)[C@H](O)[C@H](O)[C@H]3O)[C@@H](O)[C@H]2O)C(=O)N1
- a globoside NORint (d18:1(4E)) (MNXM742372; chebi:140617), C59H102N3O33*, charge 0, SMILES [*]C(=O)N[C@@H](CO[C@@H]1O[C@H](CO)[C@@H](O[C@@H]2O[C@H](CO)[C@H](O[C@H]3O[C@H](CO)[C@H](O)[C@H](O[C@@H]4O[C@H](CO)[C@H](O[C@H]5O[C@H](CO)[C@H](O)[C@H](O[C@@H]6O[C@H](CO)[C@H](O)[C@H](O)[C@H]6NC(C)=O)[C@H]5O)[C@H](O)[C@H]4NC(C)=O)[C@H]3O)[C@H](O)[C@H]2O)[C@H](O)[C@H]1O)[C@H](O)/C=C/CCCCCCCCCCCCC

The same reaction in each source database:
- Rhea 44836: a globoside NORint (d18:1(4E)) + UDP-alpha-D-galactose = a globoside NOR2 (d18:1(4E)) + UDP + H(+)
